Fructose Metabolism (SMP0012445, PW013308)

Organism: Arabidopsis thaliana
Category: Metabolite Pathway / Metabolic

Reactions
1. α-D-Glucose <=> D-Fructose; enzyme: xylose isomerase (AT5G57655); EC 5.3.1.5; in Cytosol
2. D-Fructose + Adenosine triphosphate => Adenosine diphosphate + β-D-Fructose 6-phosphate; enzyme: hexokinase-1 (HXK1); in Cytosol
3. Adenosine triphosphate + β-D-Fructose 6-phosphate => Adenosine diphosphate + Fructose 1,6-bisphosphate; enzyme: 6-phosphofructokinase 1 (PFK1); EC 2.7.1.11; in Cytosol
4. Fructose 1,6-bisphosphate + Water => Phosphate + β-D-Fructose 6-phosphate; enzyme: fructose-1,6-bisphosphatase (cytosolic) (FBP); EC 3.1.3.11; in Cytosol
5. Pyrophosphate + β-D-Fructose 6-phosphate <=> Phosphate + Fructose 1,6-bisphosphate; enzyme: pyrophosphate--fructose 6-phosphate 1-phosphotransferase (AT1G12000, AT1G20950); EC 2.7.1.90; in Cytosol
6. Fructose 1,6-bisphosphate <=> Dihydroxyacetone phosphate + D-Glyceraldehyde 3-phosphate; enzyme: fructose-bisphosphate aldolase 4 (FBA4); EC 4.1.2.13; in Cytosol
7. D-Glyceraldehyde 3-phosphate <=> Dihydroxyacetone phosphate; enzyme: triosephosphate isomerase (cytosolic) (CTIMC); EC 5.3.1.1; in Cytosol
8. D-Fructose + Adenosine triphosphate => Adenosine diphosphate + β-D-Fructose 6-phosphate; enzyme: fructokinase (AT2G31390); EC 2.7.1.4; in Cytosol
9. NAD + Sorbitol <=> D-Fructose + Hydrogen Ion + NADH; enzyme: sorbitol dehydrogenase (AT5G51970); EC 1.1.1.14; in Cytosol
10. D-Fructose 2,6-bisphosphate + Water => Phosphate + β-D-Fructose 6-phosphate; enzyme: 6-phosphofructo-2-kinase/fructose-2,6-bisphosphatase (F2KP); EC 3.1.3.46; in Cytosol
11. Fructose 1-phosphate <=> Dihydroxyacetone phosphate + Glyceraldehyde; enzyme: fructose-bisphosphate aldolase 4 (FBA4); in Cytosol
12. Adenosine triphosphate + Glyceraldehyde => Adenosine diphosphate + D-Glyceraldehyde 3-phosphate; enzyme: triokinase (At1g48430); EC 2.7.1.28; in Cytosol

Linked pathways
Amino Sugar and Nucleotide Sugar Metabolism via D-Fructose; Galactose Metabolism via α-D-Glucose; Glycolysis via D-Glyceraldehyde 3-phosphate, β-D-Fructose 6-phosphate

Proteins
hexokinase-1 (HXK1, Q42525); xylose isomerase (AT5G57655, Q9FKK7); sorbitol dehydrogenase (AT5G51970, Q9FJ95); fructose-bisphosphate aldolase 4 (FBA4, F4KGQ0); pyrophosphate--fructose 6-phosphate 1-phosphotransferase subunit beta 1 (AT1G12000, Q8W4M5); triokinase (At1g48430, C0Z2K3); triosephosphate isomerase (cytosolic) (CTIMC, P48491); 6-phosphofructokinase 1 (PFK1, Q9M0F9); 6-phosphofructo-2-kinase/fructose-2,6-bisphosphatase (F2KP, Q9MB58); pyrophosphate--fructose 6-phosphate 1-phosphotransferase subunit alpha 1 (AT1G20950, Q9SYP2); fructose-1,6-bisphosphatase (cytosolic) (FBP, Q9MA79); fructokinase (AT2G31390, Q9SID0)

Metabolites
Adenosine diphosphate; Adenosine triphosphate; D-Fructose; D-Fructose 2,6-bisphosphate; D-Glyceraldehyde 3-phosphate; Dihydroxyacetone phosphate; Fructose 1,6-bisphosphate; Fructose 1-phosphate; Glyceraldehyde; Hydrogen Ion; NAD; NADH; Phosphate; Pyrophosphate; Sorbitol; Water; α-D-Glucose; β-D-Fructose 6-phosphate

Summary
Fructose metabolism takes place in the cytosol. D-Fructose can be synthesized from either isomerization of alpha-D-glucose via xylose isomerase or from sorbitol via sorbitol dehydrogenase. D-Fructose can then be directed to either Amino Sugar and Nucleotide Sugar Metabolism or used to synthesize beta-D-fructose 6-phosphate, either by hexokinase or fructokinase. Beta-D-fructose 6-phosphate can also be synthesized from D-fructose 2,6-bisphosphate via the enzyme 6-phosphofructo-2-kinase/fructose-2,6-bisphosphatase. Next, 6-phosphofructokinase uses ATP to catalyze the phosphorylation of D-fructose 6-phosphate to fructose 1,6-bisphosphate. It requires a magnesium ion as a cofactor. Alternatively, fructose 1,6-bisophosphate can be synthesized from beta-D-fructose 6-phosphate from pyrophosphate--fructose 6-phosphate 1-phosphotransferase. This enzyme has a regulatory alpha subunit and a catalytic beta subunit and requires magnesium ion as a cofactor. Fructose 1,6-bisophosphate can be re-synthesized into beta-D-fructose 6-phosphate by fructose-1,6-bisphosphatase. Next, fructose-bisphosphate aldolase catalyzes the conversion of beta-D-fructose 1,6-bisphosphate into D-glyceraldehyde 3-phosphate and glycerone phosphate. Triosephosphate isomerase can also catalyze the interconversion of D-glyceraldehyde 3-phosphate and glycerone phosphate. Fructose-bisphosphate aldolase also catalyzes the reversible conversion of D-fructose 1-phosphate into glycerone phosphate and D-glyceraldehyde. D-glyceraldehyde is theorized to be then be subsequently converted into D-glyceraldehyde 3-phosphate via the predicted protein triokinase (coloured in orange in the image).

References
PMID 19533038, PMID 17485088, PMID 23498864, PMID 9679202, PMID 27862469, PMID 14593172, PMID 9872454, PMID 12690200, PMID 26528314, PMID 7610198, PMID 10617197, PMID 14871307, PMID 10899575